A compound

## Properties
- Formula: C6H12O2
- Exact mass: 116.0837
- Mol weight: 116.16

## Reactions
- 2 Propanal <=> this compound (R00038, EC 4.1.2.35)

## Classification
- Lipids > FA  Fatty acyls > FA12 Oxygenated hydrocarbons

This compound is 4-Hydroxyhexan-3-one.
KEGG compound C02948
Also called: 4-Hydroxy-3-hexanone; Propioin

## Cross-references
- CAS: 4984-85-4
- PubChem: 5867
- ChEBI: 18351
- LIPIDMAPS: LMFA12000029
- J-GLOBAL: J24.211J
